NLRP3 inflammasome signaling pathway
Evaluation of ASC as a therapeutic target for Alzheimer's disease. W. Brent Clayton, et al. Alzheimers Dement. 2026 Jan;22(1). PMC12832225, F1

The NLRP3 inflammasome signaling pathway. Left: Priming. TLR/IL‐1R signaling activates NF‐κB/AP‐1, inducing NLRP3, ASC (PYCARD), pro‐IL‐1β, and pro‐IL‐18 expression. Engagement of TLR/IL‐1R recruits MyD88 and assembles the myddosome (MyD88/IRAK4/IRAK1). IRAK1 activates TRAF6, which undergoes K63‐linked ubiquitination (with Ubc13/Uev1A) to activate the TAK1/TAB2/3 complex. TAK1 then signals through two pathways: phosphorylation of the IKK complex (IKKβ/IKKα with scaffold NEMO/IKKγ) to release NF‐κB, and activation MAPKs (JNK, p38, ERK) to form AP‐1. Right: Activation. Various inputs, including ATP, K+ efflux, Cl− flux, mitochondrial ROS, and Ca2 + mobilization (e.g., PLCγ2 activation) can trigger the assembly of the NLRP3 inflammasome. NEK7 activates NLRP3 allowing aggregation with ASC via PYD–PYD interactions. Pro‐caspase‐1 is recruited via CARD‐CARD domains leading to the formation of active caspase‐1, maturation of IL‐1β/IL‐18, and cleavage of GSDMD. GSDMD‐N pores are formed allowing the release of active IL‐1β/IL‐18

Candidate Homo sapiens genes, from OCR of the figure and alias matching: IRAK1, IRAK4, TAB1, TAB2, TAB3, TREM2, PLCG2, GSDMD, NEK7, NLRP3
Candidate Mus musculus genes, from OCR of the figure and alias matching: Irak1, Irak4, Tab1, Tab2, Tab3, Trem2, Plcg2, Gsdmd, Nek7, Nlrp3
